Pathway figure: ALTERNATE ROUTES FOR DRUG DELIVERY TO THE CELL INTERIOR
Paper: ALTERNATE ROUTES FOR DRUG DELIVERY TO THE CELL INTERIOR. Maria Teresa Tarragó-Trani, et al. Adv Drug Deliv Rev. ;59(8):782-797. PMC2134838, F1

Caption: A & A1, clathrin-independent caveolar endocytosis; B, clathrin-independent non-caveolar (lipid rafts) endocytosis; C, clathrin-dependent endocytosis; D, plasma membrane to LE/lysosomes to TGN pathway. Abbreviations: EE, early endosomes; ER, endoplasmic reticulum; GA, Golgi apparatus; GPI, glycosylphosphatidylinositol-linked proteins; LE, late endosomes; N, nucleus; TGN, trans-Golgi network.
